Phenobarbital (JP19/USP/INN)
KEGG drug D00506
Also called: Luminal (TN)

[Properties]
- Formula: C12H12N2O3
- Exact mass: 232.0848
- Mol weight: 232.23

[Efficacy]
- Antianxiety, Anticonvulsant, Sedative-hypnotic

[Pathways of the targets]
- Neuroactive ligand-receptor interaction (hsa04080)
- GABAergic synapse (hsa04727)

[Interactions]
- CYP induction: CYP3A; CYP1A2, CYP2B6, CYP2C9

[Class]
- Neuropsychiatric agent
- DG01567  GABA-A receptor agonist
- DG03199  Antiepileptic agent
- DG01904  Barbiturate antiepileptic
- Metabolizing enzyme inducer
- DG01637  CYP1A2 inducer
- DG02891  CYP2B6 inducer
- DG02886  CYP2C9 inducer
- DG02853  CYP3A/CYP3A4 inducer

[Classification]
- Anatomical Therapeutic Chemical (ATC) classification > N NERVOUS SYSTEM > N03 ANTIEPILEPTICS > N03A ANTIEPILEPTICS > N03AA Barbiturates and derivatives > N03AA02 Phenobarbital
- USP drug classification > Anticonvulsants > Gamma-aminobutyric Acid (GABA) Augmenting Agents > Barbituates > Phenobarbital
- Therapeutic category of drugs in Japan > 1  Agents affecting nervous system and sensory organs > 11  Agents affecting central nervous system > 112  Hypnotics and sedatives, anxiolytics > 1125  Barbiturates and thiobarbiturates
- Therapeutic category of drugs in Japan > 1  Agents affecting nervous system and sensory organs > 11  Agents affecting central nervous system > 113  Antiepileptics > 1134  Barbiturates
- Drug groups > Neuropsychiatric agent > DG01567  GABA-A receptor agonist > DG00845  Phenobarbital
- Drug groups > Neuropsychiatric agent > DG03199  Antiepileptic agent > DG01904  Barbiturate antiepileptic > DG00845  Phenobarbital
- Drug groups > Metabolizing enzyme inducer > DG01637  CYP1A2 inducer > DG00845  Phenobarbital
- Drug groups > Metabolizing enzyme inducer > DG02891  CYP2B6 inducer > DG00845  Phenobarbital
- Drug groups > Metabolizing enzyme inducer > DG02886  CYP2C9 inducer > DG00845  Phenobarbital
- Drug groups > Metabolizing enzyme inducer > DG02853  CYP3A/CYP3A4 inducer > DG00845  Phenobarbital
- Drug classes > Neuropsychiatric agent > DG03199  Antiepileptic agent
- Target-based classification of drugs > Ion channels > Ligand-gated ion channels > GABA (ionotropic) > GABR
- Drugs listed in the Japanese Pharmacopoeia > Chemicals
- Drug metabolizing enzymes and transporters [br08309.html] > Drug metabolizing enzymes
- Prodrugs [br08324.html]
- Narcotics and psychotropics in Japan [br08308.html] > Psychotropics by Control Act Article 2 Table 31 (10 substances)

[Comment]
- Barbiturates
- Same as: C07434
- Therapeutic category: 1125 1134
- ATC code: N03AA02
- Chemical structure group: DG00845
- Product (DG00845): D00506<JP> D00701<JP/US>
- Product (mixture): D07583<JP>

[Cross-references]
- CAS: 50-06-6
- PubChem: 7847572
- ChEBI: 8069
- PDB-CCD: UQA[PDBj]
- LigandBox: D00506
- J-GLOBAL: J4.499G
